metolcarb
Rattus norvegicus, Comparative Toxicogenomics Database, MeSH C532346

Effects on cell and tissue processes:
- metolcarb inhibits the reaction [Triiodothyronine results in increased positive regulation of DNA-binding transcription factor activity], in Pituitary Gland, Cell Line, Tumor (PMID 28973306)
